Pathway: L-threonine biosynthesis
Organism: Syntrophomonas wolfei subsp. wolfei (strain DSM 2245B / Goettingen)

Class: Amino-acid biosynthesis

Sub-pathway: L-threonine from L-aspartate
Step 4 of 5: Homoserine kinase, gene thrB (Swol_1318), UniProt Q0AXC8, EC 2.7.1.39
  L-homoserine + ATP = O-phospho-L-homoserine + ADP + H(+) [RHEA:13985]
  Location: Cytoplasm
  Evidence for the pathway: by sequence model
